Regulator: MBD2 (methyl-CpG binding domain protein 2)
Species: Homo sapiens
Database: CollecTRI2
Regulator class: DNA-binding transcription factor
Content: signed links from curated resources and from text mining of abstracts (ExTRI2); counts in brackets are statements of an increase or a decrease

Activated targets (26):
- AR (androgen receptor): ExTRI2; PMID 29760584, 23435229
- BAX (BCL2 associated X, apoptosis regulator): ExTRI2 (2 up, 0 down); PMID 29022913
- BRCA1 (BRCA1 DNA repair associated): ExTRI2; PMID 22197621, 16052033
- CASP3 (caspase 3): ExTRI2 (2 up, 0 down); PMID 29022913
- CCND1 (cyclin D1): ExTRI2; PMID 33116585
- CD70 (CD70 molecule): ExTRI2; PMID 21550117
- CDKN1A (cyclin dependent kinase inhibitor 1A): ExTRI2; PMID 12177048
- EFNA5 (ephrin A5): ExTRI2; PMID 32074940
- EGR1 (early growth response 1): ExTRI2 (3 up, 0 down); PMID 35356685
- ERBB2 (erb-b2 receptor tyrosine kinase 2): ExTRI2; PMID 11431104
- FGFR4 (fibroblast growth factor receptor 4): ExTRI2; PMID 35051313
- FOXP3 (forkhead box P3): ExTRI2, IntAct (2 up, 0 down); PMID 23979593, 19109157
- FZD1 (frizzled class receptor 1): ExTRI2; PMID 33402389
- IFI35 (interferon induced protein 35): ExTRI2; PMID 28064541
- IGF2 (insulin like growth factor 2): ExTRI2 (3 up, 0 down); PMID 26045980
- IL17A (interleukin 17A): ExTRI2 (2 up, 0 down); PMID 30150897, 36932919, 36062195
- KIFC1 (kinesin family member C1): ExTRI2; PMID 36990154
- MYOG (myogenin): ExTRI2, TRRUST; PMID 19949307
- NFE2L2 (NFE2 like bZIP transcription factor 2): ExTRI2; PMID 30988303, 25266896
- PRKCH (protein kinase C eta): ExTRI2; PMID 33335794
- STAT3 (signal transducer and activator of transcription 3): ExTRI2; PMID 35136032
- TET1 (tet methylcytosine dioxygenase 1): ExTRI2 (2 up, 0 down); PMID 30735628
- TGFB1 (transforming growth factor beta 1): ExTRI2; PMID 33277324
- TOX (thymocyte selection associated high mobility group box): ExTRI2; PMID 33764669
- TOX4 (TOX high mobility group box family member 4): ExTRI2 (4 up, 0 down); PMID 33764669
- TP53 (tumor protein p53): ExTRI2 (3 up, 0 down); PMID 29022913, 35136032, 33116585

Repressed targets (63):
- ABCB1 (ATP binding cassette subfamily B member 1): ExTRI2; PMID 11865062, 15034303
- ACTA2 (actin alpha 2, smooth muscle): ExTRI2; PMID 35136032
- ADGRB1 (adhesion G protein-coupled receptor B1): ExTRI2, TRRUST (0 up, 4 down); PMID 21724586, 29894688
- ALOX15 (arachidonate 15-lipoxygenase): ExTRI2; PMID 23285160
- ALOX5 (arachidonate 5-lipoxygenase): ExTRI2, TRRUST, SIGNOR (0 up, 3 down); PMID 19781662
- AURKB (aurora kinase B): ExTRI2; PMID 18708766
- BCL2 (BCL2 apoptosis regulator): ExTRI2; PMID 21670230
- BMP2 (bone morphogenetic protein 2): ExTRI2; PMID 35785161
- CD79A (CD79a molecule): ExTRI2; PMID 23071088
- CDKN1C (cyclin dependent kinase inhibitor 1C): ExTRI2; PMID 34789717
- CDKN2A (cyclin dependent kinase inhibitor 2A): ExTRI2, NTNU Curated (0 up, 8 down); PMID 18931530, 11309512, 19732323
- CHD4 (chromodomain helicase DNA binding protein 4): TRRUST, SIGNOR (0 up, 3 down); PMID 23071088
- CXCL12 (C-X-C motif chemokine ligand 12): ExTRI2; PMID 33116473
- CXCL8 (C-X-C motif chemokine ligand 8): ExTRI2; PMID 29535511
- DAPK1 (death associated protein kinase 1): ExTRI2, TRRUST; PMID 21693597
- DDB2 (damage specific DNA binding protein 2): ExTRI2 (0 up, 2 down); PMID 37142578
- DKK1 (dickkopf Wnt signaling pathway inhibitor 1): ExTRI2; PMID 33271126
- FN1 (fibronectin 1): ExTRI2; PMID 35136032
- G0S2 (G0/G1 switch 2): ExTRI2 (3 up, 1 down); PMID 35136032
- GSTP1 (glutathione S-transferase pi 1): ExTRI2, TRRUST (1 up, 9 down); PMID 11960994, 12543808, 19856314, 11406558, 27593931, 35272673, 31837464
- HBE1 (hemoglobin subunit epsilon 1): ExTRI2 (0 up, 4 down); PMID 21296012
- HBG1 (hemoglobin subunit gamma 1): ExTRI2, NTNU Curated (0 up, 15 down); PMID 16608912, 31004025, 21296012, 23444401, 37307480
- HDGF (heparin binding growth factor): ExTRI2; PMID 29022913
- HTRA1 (HtrA serine peptidase 1): ExTRI2; PMID 27388476
- IL4 (interleukin 4): ExTRI2; PMID 12150909
- IL6 (interleukin 6): ExTRI2 (2 up, 1 down); PMID 29535511, 19155510, 30584981
- INPP5D (inositol polyphosphate-5-phosphatase D): ExTRI2; PMID 33277324
- KDM5B (lysine demethylase 5B): ExTRI2; PMID 35217626
- KDR (kinase insert domain receptor): ExTRI2 (0 up, 2 down); PMID 21670230
- KLK10 (kallikrein related peptidase 10): ExTRI2, TRRUST; PMID 21693597
- LECT2 (leukocyte cell derived chemotaxin 2): ExTRI2, NTNU Curated (0 up, 2 down); PMID 18644872
- MAGEA12 (MAGE family member A12): NTNU Curated; PMID 17634428
- MDM4 (MDM4 regulator of p53): ExTRI2; PMID 29022913
- MINK1 (misshapen like kinase 1): ExTRI2; PMID 36303542
- MIR373 (microRNA 373): ExTRI2 (0 up, 5 down); PMID 21165562, 22876037
- MIR496 (microRNA 496): ExTRI2 (4 up, 1 down); PMID 24204564
- MITF (melanocyte inducing transcription factor): ExTRI2; PMID 29022913
- MLH1 (mutL homolog 1): ExTRI2; PMID 16701802, 24361357
- MMP2 (matrix metallopeptidase 2): ExTRI2; PMID 16982764
- MTF1 (metal regulatory transcription factor 1): ExTRI2 (1 up, 1 down); PMID 35061304
- NANOG (Nanog homeobox): ExTRI2, TRRUST (0 up, 4 down); PMID 23255147, 27001847
- NOS2 (nitric oxide synthase 2): ExTRI2; PMID 19933858, 19155510
- NOS3 (nitric oxide synthase 3): ExTRI2, NTNU Curated (0 up, 4 down); PMID 21670230
- NR0B2 (nuclear receptor subfamily 0 group B member 2): ExTRI2; PMID 29565710
- OPRD1 (opioid receptor delta 1): ExTRI2, NTNU Curated (0 up, 3 down); PMID 12890683, 15769948
- PLAU (plasminogen activator, urokinase): ExTRI2; PMID 16982764
- POU5F1 (POU class 5 homeobox 1): ExTRI2, TRRUST, NTNU Curated (0 up, 10 down); PMID 22867868, 21608077, 17030610, 38054553
- PRSS8 (serine protease 8): ExTRI2; PMID 25753662
- RASSF1 (Ras association domain family member 1): ExTRI2; PMID 21086164, 35272673
- SCN3A (sodium voltage-gated channel alpha subunit 3): ExTRI2 (1 up, 1 down); PMID 25459751, 27013471
- SERPINB5 (serpin family B member 5): ExTRI2, GOA (0 up, 4 down); PMID 23770133
- SFN (stratifin): ExTRI2; PMID 21076048
- SFRP1 (secreted frizzled related protein 1): ExTRI2 (0 up, 3 down); PMID 34617573, 33178340
- SFRP2 (secreted frizzled related protein 2): ExTRI2; PMID 34617573
- SFRP4 (secreted frizzled related protein 4): ExTRI2; PMID 34617573
- SFRP5 (secreted frizzled related protein 5): ExTRI2; PMID 34617573
- SLCO1B3 (solute carrier organic anion transporter family member 1B3): ExTRI2; PMID 23812637
- SOCS3 (suppressor of cytokine signaling 3): ExTRI2 (0 up, 4 down); PMID 30098334
- SOX2 (SRY-box transcription factor 2): ExTRI2; PMID 29358331
- TCF7 (transcription factor 7): ExTRI2; PMID 33271126
- TFF1 (trefoil factor 1): ExTRI2 (0 up, 2 down); PMID 20300195
- TRAF3 (TNF receptor associated factor 3): ExTRI2; PMID 32074940
- XIST (X inactive specific transcript): ExTRI2 (0 up, 3 down); PMID 17353271

Targets with no sign in the literature, given a positive sign by the database's default rules (28):
- CXCL3 (C-X-C motif chemokine ligand 3): ExTRI2; PMID 19155510, 19933858
- GPN1 (GPN-loop GTPase 1): ExTRI2; PMID 12588985
- MBD6 (methyl-CpG binding domain protein 6): ExTRI2; PMID 20032459
- IRF4 (interferon regulatory factor 4): ExTRI2; PMID 28808358
- LHCGR (luteinizing hormone/choriogonadotropin receptor): ExTRI2; PMID 16135786
- KDM6B (lysine demethylase 6B): ExTRI2; PMID 21890490
- YAP1 (Yes1 associated transcriptional regulator): ExTRI2; PMID 33888871
- MBD4 (methyl-CpG binding domain 4, DNA glycosylase): ExTRI2; PMID 20032459
- TNF (tumor necrosis factor): ExTRI2; PMID 19155510, 19933858
- IL1B (interleukin 1 beta): ExTRI2; PMID 19155510, 19933858
- KDM6A (lysine demethylase 6A): ExTRI2; PMID 29740925
- BUB1B (BUB1 mitotic checkpoint serine/threonine kinase B): ExTRI2; PMID 17464181
- IFNG (interferon gamma): ExTRI2; PMID 19155510, 19933858
- CEBPA (CCAAT enhancer binding protein alpha): ExTRI2, NTNU Curated; PMID 16537832
- VAMP7 (vesicle associated membrane protein 7): ExTRI2; PMID 17133344
- MSH2 (mutS homolog 2): ExTRI2, TRRUST; PMID 15526354
- EGR2 (early growth response 2): ExTRI2; PMID 19000991
- MYD88 (MYD88 innate immune signal transduction adaptor): ExTRI2; PMID 19155510
- HIF1A (hypoxia inducible factor 1 subunit alpha): ExTRI2; PMID 30150897
- SOD3 (superoxide dismutase 3): ExTRI2; PMID 20079429
- TERT (telomerase reverse transcriptase): ExTRI2; PMID 18952593
- LEP (leptin): ExTRI2; PMID 24923522
- NR5A1 (nuclear receptor subfamily 5 group A member 1): ExTRI2; PMID 17519303
- TLR2 (toll like receptor 2): ExTRI2; PMID 19155510, 19933858
- STAT1 (signal transducer and activator of transcription 1): ExTRI2; PMID 34420035
- GATA4 (GATA binding protein 4): ExTRI2; PMID 19053175
- MYC (MYC proto-oncogene, bHLH transcription factor): ExTRI2; PMID 25603933
- DCC (DCC netrin 1 receptor): ExTRI2; PMID 12776203
